# beta-alanyl-dopamine/carcinine hydrolase
KEGG ortholog K28051
Symbol: T, TAN
EC: 3.5.1.-

## Functional classification
KEGG Orthology (KO) > Brite Hierarchies > Protein families: metabolism > Peptidases and inhibitors
Peptidases and inhibitors > Cysteine peptidases > Family C45

## Genes in model organisms
Drosophila melanogaster (fruit fly): t

## Cross-references
GO: 0003832 0031964

## References
True JR et al. Drosophila tan encodes a novel hydrolase required in pigmentation and vision. PLoS Genet 1:e63 (2005) PMID:16299587
Borycz J et al. tan and ebony genes regulate a novel pathway for transmitter metabolism at fly photoreceptor terminals. J Neurosci 22:10549-57 (2002) PMID:12486147
